SynGO synapse annotation of Nos1
Organism: Rattus norvegicus
Type: Gene Ontology causal activity model
Rationale: NOS-I antibody: Zymed (South San Francisco, CA) (Table 1). Is characterized in this paper (no shown). 21/11/2017 Pim Fig.3: Authors note: "Although the limited resolution of light microscopy prevents definite conclusions, these data are consistent with the hypothesis that sGC concentrates in axon terminals, whereas NOS-I concentrates in postsynaptic densities." Fig.6: "Quantitative EM of randomly selected asymmetric synapses in the stratum radiatum confirmed that gold particles coding for NOS-I were predominantly postsynaptic, concentrating just cytoplasmic to the postsynaptic membrane, whereas particles coding for sGCβ were predominantly presynaptic, concentrating ~15-25 nm cytoplasmic to the presynaptic membrane (Fig. 6 C).". Experimental description: Mixed species are used: "All procedures related to the care and treatment of animals were in accordance with institutional and National Institutes of Health guidelines. Ten male Sprague Dawley rats (200-350 gm; Charles River, Raleigh, NC) and eight male mice.."
Gene products: Nos1

Annotated activities:
1. activity of Nos1 [confocal microscopy, electron microscopy, immunodetection assay: PMID 12388603]
   occurs in: postsynaptic density, intracellular component (part of glutamatergic synapse (part of hippocampal formation)) [PMID 12388603]